A drug group

## Class
* Antineoplastic
* DG01585  Estrogen receptor antagonist

Name of this drug group: Enclomiphene
KEGG drug group DG01992

## Members
* D08910  Enclomiphene (USAN)
* D10876  Enclomiphene citrate (USAN)
